Mechanistic network showing the highest score for a set of significantly differentially expressed genes in MG (methylglyoxal)-treated rats
Adverse Effects of Methylglyoxal on Transcriptome and Metabolic Changes in Visceral Adipose Tissue in a Prediabetic Rat Model. Martina Hüttl, et al. Antioxidants (Basel). 2020 Sep;9(9):803. PMC7555565, F3

Mechanistic network showing the highest score for a set of significantly differentially expressed genes in MG (methylglyoxal)-treated rats. The level of change in expression is highlighted in shades of green (MG downregulation) and red (MG upregulation). Network derivation was performed using Ingenuity Pathway Analysis software.

Automatic matches of the figure's words to Homo sapiens gene names (unchecked): ATF7, ATF2, GAB1, DUSP10, BCAR3, IRS1, TADA2A, DAXX, XPO1, NDUFB4, PDE8A, NR1D1, HBB, RGS2, TBC1D4, PDK4, ZEB2, CISH, TP53INP1
